3,6-anhydro-alpha-D-galactopyranosyl-(1->3)-4-O-sulfo-D-galactose (cpd23880) in ModelSEED biochemistry

formula C12H19O13S, charge -1, mass 404.0; SMILES O=S(=O)([O-])O[C@@H]1[C@H](O[C@H]2O[C@@H]3CO[C@@H]([C@H]3O)[C@H]2O)[C@@H](O)[C@H](O)O[C@@H]1CO; InChIKey OGFGYTRGDDWUKC-YBFCQOOYSA-M

Synonyms: neocarrabiose sulfate

MetaCyc CPD-13445

Formed in:
- H2O + kappa-Carrageenan <=> 3,6-anhydro-alpha-D-galactopyranosyl-(1->3)-4-O-sulfo-D-galactose + neocarratetraose 4-O-disulfate (rxn18000, EC 3.2.1.83)
- H2O + neocarratetraose 4-O-sulfate <=> 3,6-anhydro-alpha-D-galactopyranosyl-(1->3)-4-O-sulfo-D-galactose + neocarrabiose (rxn22903, EC 3.2.1.-)
Consumed in:
- H2O + 3,6-anhydro-alpha-D-galactopyranosyl-(1->3)-4-O-sulfo-D-galactose => Sulfate + H+ + neocarrabiose (rxn22907, EC 3.1.6.-)